EIF4A1-PPME1-PPP2CA-PPP2R1A-PPP2R1B complex
Homo sapiens, CORUM

Functions: protein dephosphorylation; protein serine/threonine phosphatase complex
Cell line: HT-1080 cells
Purification: tandem affinity purification
Reference: PMID 15761952

Subunits (5):
- EIF4A1 (eukaryotic translation initiation factor 4A1): Eukaryotic initiation factor 4A-I
- PPME1 (protein phosphatase methylesterase 1): Protein phosphatase methylesterase 1
- PPP2CA (protein phosphatase 2 catalytic subunit alpha): Serine/threonine-protein phosphatase 2A catalytic subunit alpha isoform
- PPP2R1A (protein phosphatase 2 scaffold subunit Aalpha): Serine/threonine-protein phosphatase 2A 65 kDa regulatory subunit A alpha isoform
- PPP2R1B (protein phosphatase 2 scaffold subunit Abeta): Serine/threonine-protein phosphatase 2A 65 kDa regulatory subunit A beta isoform
